Organism: Arabidopsis thaliana

Ligands in cell-cell communication lists:
1. AT1G63535: listed by PlantPhoneDB; from STRING
2. AT4G08485: listed by PlantPhoneDB; from STRING
3. AT4G16195: listed by PlantPhoneDB; from STRING
4. AT5G38440: listed by PlantPhoneDB; from STRING
5. PAP3 (Purple acid phosphatase 3): listed by PlantPhoneDB; from IntAct
6. RALFL6 (Protein RALF-like 6): listed by PlantPhoneDB; from STRING

Receptor: AT5G10530